# PBN1, Pbn1p (Saccharomyces cerevisiae S288c)

Lipid-related gene in the LIPID MAPS Proteome Database (LMP007506). Gene ID 850305. UniProt P25580.

Synonyms: -
Function: Required for proper folding and/or the stability of a subset of proteins in the endoplasmic reticulum. Aids the autocatalytic processing of PRB1. Component of glycosylphosphatidylinositol-mannosyltransferase 1 which transfers the first of the 4 mannoses in the GPI-anchor precursors during GPI-anchor biosynthesis. Probably acts by stabilizing the mannosyltransferase GPI14. {ECO:0000269 PubMed:15635094, ECO:0000269 PubMed:16418276, ECO:0000269 PubMed:9649520}.
Pathway: Glycolipid biosynthesis; glycosylphosphatidylinositol- anchor biosynthesis.
Ptm: N-glycosylated
Ptm: N-glycosylated. {ECO:0000269 PubMed:9649520}.
Similarity: Belongs to the PIGX family
Similarity: Belongs to the PIGX family. {ECO:0000305}.
Subcellular Location: Endoplasmic reticulum membrane {ECO:0000269 PubMed:9649520}; Single-pass type III membrane protein {ECO:0000269 PubMed:9649520}.
Subcellular Location: Endoplasmic reticulum membrane ; Single-pass type III membrane protein .
KEGG pathways: Glycosylphosphatidylinositol(GPI)-anchor biosynthesis; Metabolic pathways
GO process: ER-associated ubiquitin-dependent protein catabolic process (IMP); GPI anchor biosynthetic process (IMP); mannosylation (IMP); protein processing (IMP)
GO component: endoplasmic reticulum (IDA); endoplasmic reticulum membrane (IEA); integral component of membrane (IEA)
Domains: Glycosylphosphatidylinositol-mannosyltransferase I, PIG-X/PBN1